Trhr2 (MGI:MGI:2177284)
GO-CAM causal activity model. Organism: Mus musculus.

Annotated activities:
- Trhr2 acts causally upstream of or within phospholipase C-activating G protein-coupled receptor signaling pathway [direct assay: PMID 11181534]
- Trhr2 has protein binding; input Trh [physical interaction: PMID 11181534]
Other statements:
- Trhr2 (located in plasma membrane) [sequence alignment: PMID 11181534]